Pathway figure: You say estren, I say estrogen. Let’s call the whole replacement off!
Paper: You say estren, I say estrogen. Let’s call the whole replacement off!. Ushma S. Neill. J Clin Invest. 2006 Sep 1;116(9):2327-2329. PMC1555661, F1
Text mining of the figure suggests these Homo sapiens genes: MAPK9, PIK3CG, MAPK14, MAPK11, PIK3CA, MAPK10, PIK3CD, MAPK3, MAPK12, MAPK13, MAPK8, MAPK1, PIK3R4, PIK3CB, PIK3R5, PIK3R3, PIK3R6

Caption: In the genomic pathway of estrogen action (i), estrogen or SERMs bind to the ER, regulating transcription of target genes in the nucleus by binding to estrogen response element (ERE) regulatory sequences and by recruiting coregulatory proteins (CoRegs). Estrens were previously thought only to signal through the rapid, nongenomic pathway mediated by the ER located in or adjacent to the plasma membrane (ii), which may require the presence of adaptor proteins, which target the ER to the membrane. Activation of the membrane ER leads to a rapid change in cellular signaling molecules and stimulation of kinase activity, which in turn may affect transcription. Figure and legend adapted from ref. .
